Organism: Salmonella gallinarum (strain 287/91 / NCTC 13346)

Member: S-adenosylmethionine:tRNA ribosyltransferase-isomerase, gene queA (SG0416), UniProt B5R6Q6, EC 2.4.99.17
  7-aminomethyl-7-carbaguanosine(34) in tRNA + S-adenosyl-L-methionine = epoxyqueuosine(34) in tRNA + adenine + L-methionine + 2 H(+) [RHEA:32155]
  Location: Cytoplasm
  Evidence for the pathway: by sequence model
Member: NADPH-dependent 7-cyano-7-deazaguanine reductase, gene queF (SG2878), UniProt B5RDU6, EC 1.7.1.13
  7-aminomethyl-7-carbaguanine + 2 NADP(+) = 7-cyano-7-carbaguanine + 2 NADPH + 3 H(+) [RHEA:13409]
  Location: Cytoplasm
  Evidence for the pathway: by sequence model
Member: Queuine tRNA-ribosyltransferase, gene tgt (SG0417), UniProt B5R6Q7, EC 2.4.2.29
  7-aminomethyl-7-carbaguanine + guanosine(34) in tRNA = 7-aminomethyl-7-carbaguanosine(34) in tRNA + guanine [RHEA:24104]
  Cofactors: Zn(2+)
  Function: Catalyzes the base-exchange of a guanine (G) residue with the queuine precursor 7-aminomethyl-7-deazaguanine (PreQ1) at position 34 (anticodon wobble position) in tRNAs with GU(N) anticodons (tRNA-Asp, -Asn, -His and -Tyr). Catalysis occurs through a double-displacement mechanism. The nucleophile active site attacks the C1' of nucleotide 34 to detach the guanine base from the RNA, forming a covalent enzyme-RNA intermediate. The proton acceptor active site deprotonates the incoming PreQ1, allowing a nucleophilic attack on the C1' of the ribose to form the product. After dissociation, two additional enzymatic reactions on the tRNA convert PreQ1 to queuine (Q), resulting in the hypermodified nucleoside queuosine (7-(((4,5-cis-dihydroxy-2-cyclopenten-1-yl)amino)methyl)-7-deazaguanosine).
  Evidence for the pathway: by sequence model

Pathway: tRNA-queuosine biosynthesis (trna modification) in Salmonella gallinarum (strain 287/91 / NCTC 13346).
